SPR: pathway-derived functional interactions
Reactome functional interaction network. Organism: Homo sapiens.

SPR is acted on by [catalysis] PRKG2.